SLC23A1 (Homo sapiens): relations recorded in Recon X
The pairs below are inferred automatically from reactions and complexes. Any citations are for those, not for the pair itself.

SLC23A1 catalyses a step that follows the step catalysed by ATP1A1 [PMID 2430951, 2477373, 2559024, 2838329, 8798450, 8833915 and 18 more]; ATP1A2 [PMID 2430951, 2477373, 2559024, 2838329, 8798450, 8833915 and 18 more]; ATP1A3 [PMID 2430951, 2477373, 2559024, 2838329, 8798450, 8833915 and 18 more]; ATP1A4 [PMID 2430951, 2477373, 2559024, 2838329, 8798450, 8833915 and 18 more]; ATP1B1 [PMID 2430951, 2477373, 2559024, 2838329, 8798450, 8833915 and 18 more]; ATP1B2 [PMID 2430951, 2477373, 2559024, 2838329, 8798450, 8833915 and 18 more]; ATP1B3 [PMID 2430951, 2477373, 2559024, 2838329, 8798450, 8833915 and 18 more]; ATP1B4 [PMID 8833915, 9159180, 10456317, 10471399, 10556483, 10556521 and 5 more]; CLTRN [PMID 10471399, 10556483, 10556521, 10631088, 15632147, 15705056 and 4 more]; GLRX [PMID 10471399, 10556483, 10556521, 10631088, 11297543, 15705056]; RRM1 [PMID 1324004, 2206910, 10471399, 10556483, 10556521, 10631088 and 7 more]; RRM2 [PMID 1324004, 2206910, 10471399, 10556483, 10556521, 10631088 and 7 more]; RRM2B [PMID 1324004, 2206910, 10471399, 10556483, 10556521, 10631088 and 7 more]; SLC10A2 [PMID 6469982, 7592981, 8132774, 9109432, 10471399, 10556483 and 5 more]; SLC12A1 [PMID 7629105, 8640224, 10471399, 10556483, 10556521, 10617769 and 7 more]; SLC12A3 [PMID 8528245, 8670281, 8812482, 10471399, 10556483, 10556521 and 3 more]; SLC13A1 [PMID 10471399, 10556483, 10556521, 10631088, 10811962, 11161786 and 4 more]; SLC13A2 [PMID 8946005, 8967342, 10471399, 10556483, 10556521, 10631088 and 6 more]; SLC13A3 [PMID 10099705, 10471399, 10556483, 10556521, 10631088, 10794676 and 4 more]; SLC13A4 [PMID 10471399, 10535998, 10556483, 10556521, 10631088, 11396616 and 4 more]; SLC13A5 [PMID 8946005, 8967342, 10471399, 10556483, 10556521, 10631088 and 6 more]; SLC17A1 [PMID 8815811, 10471399, 10556483, 10556521, 10631088, 11396616 and 6 more]; SLC17A2 [PMID 8815811, 10471399, 10556483, 10556521, 10631088, 11396616 and 6 more]; SLC17A3 [PMID 8815811, 10471399, 10556483, 10556521, 10631088, 11396616 and 6 more]; SLC17A4 [PMID 8815811, 10471399, 10556483, 10556521, 10631088, 11396616 and 6 more].
SLC23A1 catalyses a step that follows the step catalysed by SLC1A1 [PMID 10471399, 10556483, 10556521, 10631088, 14530974, 15705056]; SLC1A2 [PMID 10471399, 10556483, 10556521, 10631088, 14530974, 15705056]; SLC1A4 [PMID 10471399, 10556483, 10556521, 10631088, 11824937, 14502423 and 2 more]; SLC1A5 [PMID 10471399, 10556483, 10556521, 10631088, 14530974, 15705056]; SLC1A6 [PMID 10471399, 10556483, 10556521, 10631088, 14530974, 15705056]; SLC1A7 [PMID 10471399, 10556483, 10556521, 10631088, 14530974, 15705056]; SLC20A1 [PMID 8815811, 10471399, 10556483, 10556521, 10631088, 11396616 and 6 more]; SLC22A5 [PMID 10471399, 10556483, 10556521, 10631088, 10747860, 10891391 and 6 more]; SLC24A2 [PMID 9478004, 10471399, 10484410, 10556483, 10556521, 10631088 and 8 more]; SLC24A3 [PMID 9478004, 10471399, 10484410, 10556483, 10556521, 10631088 and 8 more]; SLC25A20 [PMID 10471399, 10556483, 10556521, 10631088, 10823827, 15705056]; SLC27A2 [PMID 10471399, 10479480, 10556483, 10556521, 10631088, 11396616 and 5 more]; SLC27A3 [PMID 9878842, 10471399, 10556483, 10556521, 10631088, 11396616 and 5 more]; SLC27A4 [PMID 9878842, 10471399, 10556483, 10556521, 10631088, 11396616 and 5 more]; SLC27A5 [PMID 10471399, 10479480, 10556483, 10556521, 10631088, 11396616 and 5 more]; SLC28A2 [PMID 10471399, 10556483, 10556521, 10631088, 12856181, 15705056]; SLC28A3 [PMID 10471399, 10556483, 10556521, 10631088, 12856181, 15705056]; SLC34A2 [PMID 8815811, 10471399, 10556483, 10556521, 10631088, 11396616 and 6 more]; SLC34A3 [PMID 8815811, 10471399, 10556483, 10556521, 10631088, 11396616 and 6 more]; SLC38A1 [PMID 1348489, 1376926, 7534987, 8954799, 10391915, 10471399 and 14 more]; SLC38A2 [PMID 1348489, 7534987, 8954799, 10471399, 10556483, 10556521 and 12 more]; SLC38A3 [PMID 10471399, 10556483, 10556521, 10631088, 10823827, 11396616 and 5 more]; SLC38A4 [PMID 1348489, 1376926, 7534987, 8954799, 10391915, 10471399 and 14 more]; SLC38A5 [PMID 10471399, 10556483, 10556521, 10631088, 10823827, 11396616 and 5 more]; SLC3A1 [PMID 10471399, 10556483, 10556521, 10631088, 14770310, 15705056].
SLC23A1 catalyses a step that follows the step catalysed by SLC3A2 [PMID 1348489, 1376926, 7534987, 8954799, 10391915, 10471399 and 14 more]; SLC4A10 [PMID 10471399, 10556483, 10556521, 10631088, 11396616, 14722772 and 3 more]; SLC4A7 [PMID 9235899, 9651366, 10347222, 10362779, 10471399, 10545938 and 14 more]; SLC4A8 [PMID 10471399, 10556483, 10556521, 10631088, 11396616, 14722772 and 3 more]; SLC5A1 [PMID 1372904, 2490366, 7537337, 7789985, 8063771, 8559252 and 18 more]; SLC5A10 [PMID 1372904, 1415574, 7537337, 7789985, 8282810, 10471399 and 11 more]; SLC5A11 [PMID 1372904, 7537337, 7789985, 10471399, 10556483, 10556521 and 9 more]; SLC5A12 [PMID 1372904, 1415574, 7537337, 7789985, 8282810, 10471399 and 11 more]; SLC5A2 [PMID 1372904, 1415574, 7537337, 7789985, 8282810, 10471399 and 11 more]; SLC5A3 [PMID 1372904, 1415574, 2490366, 7537337, 7789985, 8063771 and 22 more]; SLC5A5 [PMID 1372904, 2490366, 7537337, 7789985, 8063771, 8559252 and 16 more]; SLC5A7 [PMID 10471399, 10556483, 10556521, 10631088, 11027560, 11068039 and 5 more]; SLC5A9 [PMID 1372904, 1415574, 7537337, 7789985, 8282810, 10471399 and 12 more]; SLC6A1 [PMID 10471399, 10556483, 10556521, 10631088, 11396616, 12719981 and 3 more]; SLC6A11 [PMID 10471399, 10556483, 10556521, 10631088, 11396616, 12719981 and 3 more]; SLC6A12 [PMID 10471399, 10556483, 10556521, 10631088, 11396616, 12719981 and 3 more]; SLC6A13 [PMID 10471399, 10556483, 10556521, 10631088, 11396616, 12719981 and 3 more]; SLC6A14 [PMID 1348489, 1376926, 7534987, 8954799, 10391915, 10471399 and 17 more]; SLC6A2 [PMID 10471399, 10556483, 10556521, 10631088, 11396616, 12719981 and 3 more]; SLC6A20 [PMID 10471399, 10556483, 10556521, 10631088, 15632147, 15705056 and 4 more]; SLC6A3 [PMID 10471399, 10556483, 10556521, 10631088, 11396616, 12719981 and 3 more]; SLC6A4 [PMID 10471399, 10556483, 10556521, 10631088, 11396616, 12719981 and 3 more]; SLC6A5 [PMID 10471399, 10556483, 10556521, 10631088, 11396616, 12719981 and 3 more]; SLC6A6 [PMID 1324004, 2206910, 8010975, 10471399, 10556483, 10556521 and 10 more]; SLC6A7 [PMID 10471399, 10556483, 10556521, 10631088, 11396616, 12719981 and 3 more].
SLC23A1 catalyses a step that follows the step catalysed by SLC6A8 [PMID 10471399, 10556483, 10556521, 10631088, 11396616, 12719981 and 3 more]; SLC7A1 [PMID 1348489, 1376926, 7534987, 8954799, 10391915, 10471399 and 14 more]; SLC7A2 [PMID 1348489, 1376926, 7534987, 8954799, 10391915, 10471399 and 14 more]; SLC7A3 [PMID 1348489, 1376926, 7534987, 8954799, 10391915, 10471399 and 14 more]; SLC7A5 [PMID 10471399, 10556483, 10556521, 10631088, 14770309, 14770310 and 1 more]; SLC7A6 [PMID 10471399, 10556483, 10556521, 10631088, 11546643, 14770309 and 3 more]; SLC7A7 [PMID 10471399, 10556483, 10556521, 10631088, 11546643, 14770310 and 2 more]; SLC7A9 [PMID 10471399, 10556483, 10556521, 10631088, 12811560, 15705056]; SLC8A2 [PMID 2484986, 10471399, 10556483, 10556521, 10631088, 11396616 and 4 more]; SLC9A1 [PMID 2536298, 2581505, 7631746, 7759094, 8199403, 8595899 and 11 more]; SLC9A2 [PMID 2536298, 2581505, 7631746, 7759094, 8199403, 8595899 and 11 more]; SLC9A3 [PMID 2536298, 2581505, 7631746, 7759094, 8199403, 8595899 and 11 more]; SLC9A4 [PMID 2536298, 2581505, 7631746, 7759094, 8199403, 8595899 and 11 more]; SLC9A7 [PMID 10471399, 10556483, 10556521, 10631088, 11279194, 15522866 and 1 more]; SLC9A8 [PMID 10471399, 10556483, 10556521, 10631088, 11279194, 15522866 and 1 more].
SLC23A1 catalyses a step that precedes the step catalysed by ATP1A1 [PMID 2430951, 2477373, 2559024, 2838329, 8798450, 8833915 and 18 more]; ATP1A2 [PMID 2430951, 2477373, 2559024, 2838329, 8798450, 8833915 and 18 more]; ATP1A3 [PMID 2430951, 2477373, 2559024, 2838329, 8798450, 8833915 and 18 more]; ATP1A4 [PMID 2430951, 2477373, 2559024, 2838329, 8798450, 8833915 and 18 more]; ATP1B1 [PMID 2430951, 2477373, 2559024, 2838329, 8798450, 8833915 and 18 more]; ATP1B2 [PMID 2430951, 2477373, 2559024, 2838329, 8798450, 8833915 and 18 more]; ATP1B3 [PMID 2430951, 2477373, 2559024, 2838329, 8798450, 8833915 and 18 more]; ATP1B4 [PMID 8833915, 9159180, 10456317, 10471399, 10556483, 10556521 and 5 more]; CLTRN [PMID 10471399, 10556483, 10556521, 10631088, 15632147, 15705056 and 4 more]; CYBRD1 [PMID 10471399, 10556483, 10556521, 10631088, 11230685, 12755454 and 1 more]; DBH [PMID 567644, 10471399, 10556483, 10556521, 10631088, 11396616 and 4 more]; MOXD1 [PMID 10471399, 10556483, 10556521, 10631088, 11396616, 15705056 and 2 more]; RRM1 [PMID 1324004, 2206910, 10471399, 10556483, 10556521, 10631088 and 7 more]; RRM2 [PMID 1324004, 2206910, 10471399, 10556483, 10556521, 10631088 and 7 more]; RRM2B [PMID 1324004, 2206910, 10471399, 10556483, 10556521, 10631088 and 7 more]; SLC10A2 [PMID 6469982, 7592981, 8132774, 9109432, 10471399, 10556483 and 5 more]; SLC12A1 [PMID 7629105, 8640224, 10471399, 10556483, 10556521, 10617769 and 7 more]; SLC12A3 [PMID 8528245, 8670281, 8812482, 10471399, 10556483, 10556521 and 3 more]; SLC13A1 [PMID 10471399, 10556483, 10556521, 10631088, 10811962, 11161786 and 4 more]; SLC13A2 [PMID 8946005, 8967342, 10471399, 10556483, 10556521, 10631088 and 6 more]; SLC13A3 [PMID 10099705, 10471399, 10556483, 10556521, 10631088, 10794676 and 4 more]; SLC13A4 [PMID 10471399, 10535998, 10556483, 10556521, 10631088, 11396616 and 4 more]; SLC13A5 [PMID 8946005, 8967342, 10471399, 10556483, 10556521, 10631088 and 6 more]; SLC17A1 [PMID 8815811, 10471399, 10556483, 10556521, 10631088, 11396616 and 6 more]; SLC17A2 [PMID 8815811, 10471399, 10556483, 10556521, 10631088, 11396616 and 6 more].
SLC23A1 catalyses a step that precedes the step catalysed by SLC17A3 [PMID 8815811, 10471399, 10556483, 10556521, 10631088, 11396616 and 7 more]; SLC17A4 [PMID 8815811, 10471399, 10556483, 10556521, 10631088, 11396616 and 6 more]; SLC1A1 [PMID 10471399, 10556483, 10556521, 10631088, 14530974, 15705056]; SLC1A2 [PMID 10471399, 10556483, 10556521, 10631088, 14530974, 15705056]; SLC1A4 [PMID 10471399, 10556483, 10556521, 10631088, 11824937, 14502423 and 2 more]; SLC1A5 [PMID 10471399, 10556483, 10556521, 10631088, 14530974, 15705056]; SLC1A6 [PMID 10471399, 10556483, 10556521, 10631088, 14530974, 15705056]; SLC1A7 [PMID 10471399, 10556483, 10556521, 10631088, 14530974, 15705056]; SLC20A1 [PMID 8815811, 10471399, 10556483, 10556521, 10631088, 11396616 and 6 more]; SLC22A5 [PMID 10471399, 10556483, 10556521, 10631088, 10747860, 10891391 and 6 more]; SLC24A2 [PMID 9478004, 10471399, 10484410, 10556483, 10556521, 10631088 and 8 more]; SLC24A3 [PMID 9478004, 10471399, 10484410, 10556483, 10556521, 10631088 and 8 more]; SLC25A20 [PMID 10471399, 10556483, 10556521, 10631088, 10823827, 15705056]; SLC27A2 [PMID 10471399, 10479480, 10556483, 10556521, 10631088, 11396616 and 5 more]; SLC27A3 [PMID 9878842, 10471399, 10556483, 10556521, 10631088, 11396616 and 5 more]; SLC27A4 [PMID 9878842, 10471399, 10556483, 10556521, 10631088, 11396616 and 5 more]; SLC27A5 [PMID 10471399, 10479480, 10556483, 10556521, 10631088, 11396616 and 5 more]; SLC28A2 [PMID 10471399, 10556483, 10556521, 10631088, 12856181, 15705056]; SLC28A3 [PMID 10471399, 10556483, 10556521, 10631088, 12856181, 15705056]; SLC34A2 [PMID 8815811, 10471399, 10556483, 10556521, 10631088, 11396616 and 6 more]; SLC34A3 [PMID 8815811, 10471399, 10556483, 10556521, 10631088, 11396616 and 6 more]; SLC38A1 [PMID 1348489, 1376926, 7534987, 8954799, 10391915, 10471399 and 14 more]; SLC38A2 [PMID 1348489, 7534987, 8954799, 10471399, 10556483, 10556521 and 12 more]; SLC38A3 [PMID 10471399, 10556483, 10556521, 10631088, 10823827, 11396616 and 5 more]; SLC38A4 [PMID 1348489, 1376926, 7534987, 8954799, 10391915, 10471399 and 14 more].
SLC23A1 catalyses a step that precedes the step catalysed by SLC38A5 [PMID 10471399, 10556483, 10556521, 10631088, 10823827, 11396616 and 5 more]; SLC3A1 [PMID 10471399, 10556483, 10556521, 10631088, 14770310, 15705056]; SLC3A2 [PMID 1348489, 1376926, 7534987, 8954799, 10391915, 10471399 and 14 more]; SLC4A10 [PMID 10471399, 10556483, 10556521, 10631088, 11396616, 14722772 and 3 more]; SLC4A7 [PMID 9235899, 9651366, 10347222, 10362779, 10471399, 10545938 and 14 more]; SLC4A8 [PMID 10471399, 10556483, 10556521, 10631088, 11396616, 14722772 and 3 more]; SLC5A1 [PMID 1372904, 2490366, 7537337, 7789985, 8063771, 8559252 and 18 more]; SLC5A10 [PMID 1372904, 1415574, 7537337, 7789985, 8282810, 10471399 and 11 more]; SLC5A11 [PMID 1372904, 7537337, 7789985, 10471399, 10556483, 10556521 and 9 more]; SLC5A12 [PMID 1372904, 1415574, 7537337, 7789985, 8282810, 10471399 and 11 more]; SLC5A2 [PMID 1372904, 1415574, 7537337, 7789985, 8282810, 10471399 and 11 more]; SLC5A3 [PMID 1372904, 1415574, 2490366, 7537337, 7789985, 8063771 and 22 more]; SLC5A5 [PMID 1372904, 2490366, 7537337, 7789985, 8063771, 8559252 and 16 more]; SLC5A7 [PMID 10471399, 10556483, 10556521, 10631088, 11027560, 11068039 and 5 more]; SLC5A9 [PMID 1372904, 1415574, 7537337, 7789985, 8282810, 10471399 and 12 more]; SLC6A1 [PMID 10471399, 10556483, 10556521, 10631088, 11396616, 12719981 and 3 more]; SLC6A11 [PMID 10471399, 10556483, 10556521, 10631088, 11396616, 12719981 and 3 more]; SLC6A12 [PMID 10471399, 10556483, 10556521, 10631088, 11396616, 12719981 and 3 more]; SLC6A13 [PMID 10471399, 10556483, 10556521, 10631088, 11396616, 12719981 and 3 more]; SLC6A14 [PMID 1348489, 1376926, 7534987, 8954799, 10391915, 10471399 and 17 more]; SLC6A2 [PMID 10471399, 10556483, 10556521, 10631088, 11396616, 12719981 and 3 more]; SLC6A20 [PMID 10471399, 10556483, 10556521, 10631088, 15632147, 15705056 and 4 more]; SLC6A3 [PMID 10471399, 10556483, 10556521, 10631088, 11396616, 12719981 and 3 more]; SLC6A4 [PMID 10471399, 10556483, 10556521, 10631088, 11396616, 12719981 and 3 more]; SLC6A5 [PMID 10471399, 10556483, 10556521, 10631088, 11396616, 12719981 and 3 more].
SLC23A1 catalyses a step that precedes the step catalysed by SLC6A6 [PMID 1324004, 2206910, 8010975, 10471399, 10556483, 10556521 and 10 more]; SLC6A7 [PMID 10471399, 10556483, 10556521, 10631088, 11396616, 12719981 and 3 more]; SLC6A8 [PMID 10471399, 10556483, 10556521, 10631088, 11396616, 12719981 and 3 more]; SLC7A1 [PMID 1348489, 1376926, 7534987, 8954799, 10391915, 10471399 and 14 more]; SLC7A2 [PMID 1348489, 1376926, 7534987, 8954799, 10391915, 10471399 and 14 more]; SLC7A3 [PMID 1348489, 1376926, 7534987, 8954799, 10391915, 10471399 and 14 more]; SLC7A5 [PMID 10471399, 10556483, 10556521, 10631088, 14770309, 14770310 and 1 more]; SLC7A6 [PMID 10471399, 10556483, 10556521, 10631088, 11546643, 14770309 and 3 more]; SLC7A7 [PMID 10471399, 10556483, 10556521, 10631088, 11546643, 14770310 and 2 more]; SLC7A9 [PMID 10471399, 10556483, 10556521, 10631088, 12811560, 15705056]; SLC8A2 [PMID 2484986, 10471399, 10556483, 10556521, 10631088, 11396616 and 4 more]; SLC9A1 [PMID 2536298, 2581505, 7631746, 7759094, 8199403, 8595899 and 11 more]; SLC9A2 [PMID 2536298, 2581505, 7631746, 7759094, 8199403, 8595899 and 11 more]; SLC9A3 [PMID 2536298, 2581505, 7631746, 7759094, 8199403, 8595899 and 11 more]; SLC9A4 [PMID 2536298, 2581505, 7631746, 7759094, 8199403, 8595899 and 11 more]; SLC9A7 [PMID 10471399, 10556483, 10556521, 10631088, 11279194, 11396616 and 5 more]; SLC9A8 [PMID 10471399, 10556483, 10556521, 10631088, 11279194, 11396616 and 4 more].
SLC23A1 controls transport of the chemical L-ascorbate [PMID 10471399, 10556483, 10556521, 10631088, 11396616, 15705056 and 2 more]; Sodium [PMID 10471399, 10556483, 10556521, 10631088, 11396616, 15705056 and 2 more].